EC 3.2.1.81: beta-agarase (BRENDA) (part 1 of 4)
Reaction: Hydrolysis of (1->4)-beta-D-galactosidic linkages in agarose, giving the tetramer as the predominant product
Class: Hydrolases > Glycosylases > Glycosidases, i.e. enzymes that hydrolyse O- and S-glycosyl compounds
Synonyms: Aga50D, AgaA, AgaAc, AgaB, AgaB34, AgaC, AgaD, AgaP, agarase, Agarase 0107, agarase AG-a, AgaYT, beta-agarase, beta-agarase A, beta-agarase B, beta-agarase C, beta-agarase D, beta-agarase-a, DagA, endo-type beta-agarase, LSL-1, PjaA, RagaA11
MetaCyc pathways: agarose degradation; porphyran degradation

Protein in Vibrio sp.: studied in [Ha 1997, Sugano 1993, Sugano 1995, Zhang 2007a, Dong 2007b, Dong 2007c, Fu 2008b]; Q0KKW9 [Dong 2006, Dong 2007a]; agaV (A1E2B6) [Fu 2010]; aga41A (G3CHF0) [Liao 2011]
Natural substrates and products in Vibrio sp.: agarose + H2O => neoagarotetraose [Ha 1997, Sugano 1993, Sugano 1995]
Substrates and products in Vibrio sp.: agar + H2O -> neoagarooctaose + neoagarohexaose + neoagarotetraose [Dong 2006]; agarose + H2O -> 2 neoagarooligosaccharides (rAgaC with low activity (0.05 U/ml) cleaves agarose into longer neoagarooligosaccharides. When activity is increased to 30 U/ml, neoagarooctaose is produced predominantly in addition to neoagarohexaose and neoagarotetraose) [Dong 2006]; cannot hydrolyze neoagarooctaose and smaller neoagarooligosaccharides nor kappa-carrageenan [Dong 2006]; neoagarododecaose + H2O -> neoagarohexaose + neoagarotetraose + neoagarooctaose [Dong 2006]; porphyran + H2O -> neoagarooctaose + neoagarohexaose + neoagarotetraose [Dong 2006]; agar + H2O -> neoagarohexaose + neoagarotetraose [Dong 2007a, Dong 2007c]; agarose + H2O -> neoagarohexaose + neoagarotetraose [Dong 2007a, Dong 2007c]; no substrate: neoagarotetraose, neoagarobiose, kappa-carrageenan [Dong 2007a]; neoagarohexaose + H2O -> ? (poor substrate) [Dong 2007a]; neoagarooctaose + H2O -> neoagarohexaose + neoagarotetraose + neoagarobiose [Dong 2007a, Dong 2007c]; porphyran + H2O -> neoagarohexaose + neoagarotetraose [Dong 2007a, Dong 2007c]; agarose + H2O -> neoagarotetraose (product: plus small amounts of neoagarohexaose and neoagarobiose) [Dong 2007b]; no substrate: neoagarotetraose, kappa-carrageenan [Dong 2007b]; neoagarohexaose + H2O -> neoagarotetraose + neoagarobiose [Dong 2007b]; porphyran + H2O -> neoagaro-oligosaccharides [Dong 2007b]; does not act on neoagarotetraose and neoagarobiose and kappa-carrageenan [Dong 2007c]; neoagarohexaose + H2O -> ? [Dong 2007c]; agarose + H2O -> neoagarotetraose + neoagarohexaose (product: main hydrolysates of agarose by agarase AG-a are neoagarotetraose (48%), neoagarohexaose (50%), and neoagarobiose (2%)) [Fu 2008b]; agarose + H2O -> neoagarotetraose + neoagarobiose [Fu 2010]; agarose + H2O -> neoagarotetraose + neoagarohexaose [Fu 2010]; agarose + H2O -> neoagarotetraose [Liao 2011]
Metals and ions in Vibrio sp.: K+ (10 mM, 205% of initial activity) [Zhang 2007a]; Mg2+ (10 mM, 137% of initial activity, 100 mM, 45% residual activity) [Zhang 2007a]; Na+ (10 mM, 206% of initial activity) [Zhang 2007a]; CaCl2 (slight activation) [Dong 2007a]; CaCl2 (slightly enhances enzymatic activity) [Dong 2007c]; Ca2+ (1 mM, increases activity of agarase AG-b 1.2fold) [Fu 2008b]; Cu2+ (1 mM, increases activity of agarase AG-b 1.2fold) [Fu 2008b]; Mn2+ (1 mM, increases activity of agarase AG-b 1.4fold) [Fu 2008b]
Activators (+) in Vibrio sp.: CaCl2 (stimulation) [Dong 2007b]
Inhibitors (-) in Vibrio sp.: Ca2+ (10 mM, no effect, 100 mM, 1.2% residual activity) [Zhang 2007a]; Mg2+ (10 mM, 137% of initial activity, 100 mM, 45% residual activity) [Zhang 2007a]; AlCl3 (complete inhibition) [Dong 2007a]; CuCl2 (complete inhibition) [Dong 2007a]; CuSO4 (complete inhibition) [Dong 2007a]; HgCl2 (complete inhibition) [Dong 2007a]; Pb(CH3COO)2 (complete inhibition) [Dong 2007a]; sodium dodecylsulfate (0.1%, complete inhibition) [Dong 2007a, Dong 2007b]; ZnCl2 (complete inhibition) [Dong 2007a]; ZnSO4 (complete inhibition) [Dong 2007a]; AgNO3 (1mM, complete inhibition) [Dong 2007b]; CuCl2 (1mM, complete inhibition) [Dong 2007b]; CuSO4 (1mM, complete inhibition) [Dong 2007b]; HgCl2 (1mM, complete inhibition) [Dong 2007b]; Pb(CH3COO)2 (1mM, complete inhibition) [Dong 2007b]; ZnCl2 (1mM, complete inhibition) [Dong 2007b]; ZnSO4 (1mM, complete inhibition) [Dong 2007b]; AgNO3 (partially inhibits the activity) [Dong 2007c]; AlCl3 (completely inhibits the activity) [Dong 2007c]; CuCl2 (completely inhibits the activity) [Dong 2007c]; CuSO4 (completely inhibits the activity) [Dong 2007c]; FeCl3 (partially inhibits the activity) [Dong 2007c]; HgCl2 (completely inhibits the activity) [Dong 2007c]; MnCl2 (partially inhibits the activity) [Dong 2007c]; NaCl, KCl, MgCl2, and BaCl2 negligibly affect the enzymatic activity [Dong 2007c]; Pb(CH3COO)2 (completely inhibits the activity) [Dong 2007c]; SDS (0.1% SDS completely inhibits the activity) [Dong 2007c]; ZnCl2 (completely inhibits the activity) [Dong 2007c]; ZnSO4 (completely inhibits the activity) [Dong 2007c]; Ag+ (5 mM, complete inhibition of agarase AG-b) [Fu 2008b]; EDTA (5 mM, 15% inhibition of agarase AG-b) [Fu 2008b]; Fe3+ (1 mM, 65% inhibition of agarase AG-b) [Fu 2008b]; Hg2+ (5 mM, complete inhibition of agarase AG-b) [Fu 2008b]; SDS (5 mM, 16% inhibition of agarase AG-b) [Fu 2008b]
KM in Vibrio sp.: Km value for agarose is 1.1 mg/ml [Dong 2007a]; Km value of the catalytic module for agarose is 2.33 mg/ml [Dong 2007b]
Specific activity in Vibrio sp.: 9.3 µmol/min/mg [Sugano 1995]; 329 µmol/min/mg (recombinant AgaC) [Dong 2006]; 16.4 µmol/min/mg (pH 7.5, 40°C) [Dong 2007a]; 1.2 µmol/min/mg (wild-type) [Dong 2007b]; 63.6 µmol/min/mg (catalytic module) [Dong 2007b]; 0.872 µmol/min/mg (cell lysate) [Dong 2007c]; 16.4 µmol/min/mg (18.8fold purified enzyme) [Dong 2007c]; 230.1 µmol/min/mg (agarase AG-a) [Fu 2008b]
Localisation in Vibrio sp.: extracellular [Fu 2010]
Post-translational modification in Vibrio sp.: proteolytic modification (sequence contains a signal peptide of 29 amino acids) [Dong 2007a]
Variants in Vibrio sp.: expression in Escherichia coli of full-length protein, of the catalytic module, and of the carbohydrate binding module. The catalytic module alone exhibits 50fold higher acivity than the full-length enzyme [Dong 2007b]
Subunits in Vibrio sp.: monomer (1 * 47000, SDS-PAGE) [Dong 2006]; x * 50000, SDS-PAGE, x * 50350, calculated, recombinant protein including Huis-tag [Zhang 2007a]; x * 106062, calculated, x * 120000, SDS-PAGE of recombinant protein [Dong 2007a]; x * 50824, calculated [Dong 2007b]; monomer (1 * 120000, SDS-PAGE) [Dong 2007c]; x * 54000, agarase AG-a, SDS-PAGE [Fu 2008b]; x * 110000, SDS-PAGE [Liao 2011]
Molecular weight in Vibrio sp.: 105000 Da [Ha 1997]; 20000 Da (SDS-PAGE) [Sugano 1993]; 72000 Da (SDS-PAGE) [Sugano 1995]; 47000 Da (1 * 47000, SDS-PAGE) [Dong 2006]; 47240 Da (sequence analysis) [Dong 2006]; 50000 Da (x * 50000, SDS-PAGE, x * 50350, calculated, recombinant protein including Huis-tag) [Zhang 2007a]; 50350 Da (x * 50000, SDS-PAGE, x * 50350, calculated, recombinant protein including Huis-tag) [Zhang 2007a]; 106062 Da (x * 106062, calculated, x * 120000, SDS-PAGE of recombinant protein) [Dong 2007a]; 120000 Da (x * 106062, calculated, x * 120000, SDS-PAGE of recombinant protein) [Dong 2007a]; 50824 Da (x * 50824, calculated) [Dong 2007b]; 106100 Da (sequence analysis) [Dong 2007c]; 120000 Da (1 * 120000, SDS-PAGE) [Dong 2007c]; 54000 Da (x * 54000, agarase AG-a, SDS-PAGE) [Fu 2008b]; 52000 Da [Fu 2010]; 107000 Da [Fu 2010]; 110000 Da (x * 110000, SDS-PAGE) [Liao 2011]
pH optimum in Vibrio sp.: 5.5 [Sugano 1993]; 8 [Sugano 1995, Fu 2010]; 6 [Dong 2006]; 7 (narrow) [Zhang 2007a]; 7.5 [Dong 2007a, Dong 2007b, Dong 2007c, Liao 2011]; 7 (agarase AG-a) [Fu 2008b]; 7 [Fu 2010]
pH range in Vibrio sp.: 4-8 [Dong 2006]; 5-10 (pH 5.0: about 65% of maximal activity, pH 10.0: about 75% of maximal activity, agarase AG-a) [Fu 2008b]
Temperature optimum in Vibrio sp.: 30 °C [Sugano 1993, Sugano 1995, Fu 2010]; 35 °C [Dong 2006]; 40 °C [Zhang 2007a, Dong 2007a, Dong 2007b, Dong 2007c, Fu 2010, Liao 2011]; 40 °C (agarase AG-a) [Fu 2008b]
Temperature range in Vibrio sp.: 25-70 °C (25°C: about 60% of maximal activity, 70°C: about 80% of maximal activity, agarase AG-a) [Fu 2008b]
pI in Vibrio sp.: 4.1 (calculated) [Dong 2007a]; 4.14 [Dong 2007c]
pH stability in Vibrio sp.: 5.5-11 (stable at 25°C for 24 h) [Dong 2007a]; 4-9 (12 h, 25°C, retains more than 80% of activity) [Dong 2007b]; 5.5-11 (after preincubated at various pHs at 25°C for 12 h) [Dong 2007c]; 4-10 (4°C, 6 h, stable in the pH range of 4.010.0, agarase AG-a) [Fu 2008b]; 7-8.6 (the enzyme is most stable from pH 7.0 to 8.6) [Liao 2011]
Thermal stability in Vibrio sp.: 60 °C (inactive after 15 min) [Sugano 1993]; 60 °C [Sugano 1995]; 37 °C (stable under 37°C) [Dong 2006]; 40 °C (stable up to) [Zhang 2007a]; 37 °C (stable below) [Dong 2007a]; 45 °C (10 min, stable) [Dong 2007b]; 37 °C (stable under 37°C after a incubation of 10 min) [Dong 2007c]; 35 °C (30 min, about 15% loss of activity, agarase AG-a) [Fu 2008b]; 45 °C (30 min, about 35% loss of activity, agarase AG-a) [Fu 2008b]; 55 °C (30 min, about 60% loss of activity, agarase AG-a) [Fu 2008b]; 60 °C (30 min, about 80% loss of activity, agarase AG-a) [Fu 2008b]; 30 °C (stable up to 40°C) [Fu 2010]; 40 °C (the enzyme is most stable below 40°C) [Liao 2011]
Storage in Vibrio sp.: 4°C, 20 mM Tris-HCl buffer, more than 12 months [Sugano 1993]; -20°C, 20 mM Tris-HCl, more than 12 months [Sugano 1995]; 4°C, pH 7.5 (phosphate buffer), 6 months, agarase AG-a loses 8% activity [Fu 2008b]
Cloning in Vibrio sp.: expression in Escherichia coli [Ha 1997, Zhang 2007a]; PCR product cloned into a pT7Blue-2 vector. Amplified DNA fragment digested with NdeI and XhoI and ligated into a pET22b(+) vector and expressed in Escherichia coli BL21(DE3) [Dong 2006]; the deduced enzyme protein contains a N-terminal signal peptide of 29 amino acid residues, followed by a 266 amino acid sequence that is homologous to catalytic module of family 16 glycoside hydrolases, a bacterial immunoglobulin group 2-like domain of 52 amino acid residues, two carbohydratebinding modules of family 6 separated from Big-2-like domain by nine times repeated GDDTDP amino acid sequence. Expression in Escherichia coli [Dong 2007a]; expression in Escherichia coli of full-length protein, of the catalytic module, and of the carbohydrate binding module [Dong 2007b]; ligated into a pET22b(+) vector and expressed in Escherichia coli BL21(DE3) competent cells [Dong 2007c]; expressed in Escherichia coli BL21 cells [Fu 2010]; expressed in Escherichia coli DH5alpha cells [Fu 2010]; expressed in Escherichia coli BL21(DE3) cells [Liao 2011]
Purification in Vibrio sp.: 17.9fold with a final yield of 23.3% [Dong 2006]; 18.8fold and with a final yield of 16.8% by anion exchange and hydrophobic chromatographies [Dong 2007c]; Ni-NTA column chromatography [Liao 2011]
Application in Vibrio sp.: analysis (use of enzyme in agarolysis for recovery of DNA from agarose gels, and use of enzyme as a reporter in the construction of a secretion signal trap, a simple and efficient molecular tool for the selction of genes encoding secretion proteins from both gram-positive and gram-negative bacteria) [Zhang 2007a]
Names used in Vibrio sp.: AgaC [Dong 2006]; beta-agarase C [Dong 2006]; beta-agarase-a [Dong 2007a]; AgaD [Dong 2007b]; AgaA [Dong 2007c, Liao 2011]; beta-agarase [Dong 2007c, Liao 2011]; agarase AG-a [Fu 2008b]

Protein in Microbulbifer sp.: JAMB-A94 [Ohta 2004a]; studied in [Ohta 2004b, Jonnadula 2011]; strain JAMB-A3 [Ohta 2004c]
Substrates and products in Microbulbifer sp.: agarose + H2O -> neoagarotetraose + ? (product: main product) [Ohta 2004a]; agarose + H2O -> neoagarotetraose + neoagarohexaose + neoagarobiose [Ohta 2004b]; agar + H2O -> ? [Jonnadula 2011]; agarose + H2O -> neoagarotetraose + neoagarohexaose (product: neoagarotetraose and neoagarohexaose are the major products, neoagarooctaose is also observed as a minor end product) [Jonnadula 2011]; alginate + H2O -> ? [Jonnadula 2011]; carboxymethyl cellulose + H2O -> ? [Jonnadula 2011]; carrageenan + H2O -> ? [Jonnadula 2011]; chitin + H2O -> ? [Jonnadula 2011]; xylan + H2O -> ? [Jonnadula 2011]
Metals and ions in Microbulbifer sp.: Ca2+ (stabilizes enzyme) [Ohta 2004c]; K+ (stabilizes enzyme) [Ohta 2004c]; Mg2+ (stabilizes enzyme) [Ohta 2004c]; Na+ (stabilizes enzyme) [Ohta 2004c]; Ca2+ (123% activity at 1 mM) [Jonnadula 2011]; Mg2+ (112% activity at 1 mM) [Jonnadula 2011]; Mn2+ (105% activity at 1 mM) [Jonnadula 2011]
Activators (+) in Microbulbifer sp.: EDTA (stabilizes enzyme) [Ohta 2004c]; NaCl (145% activity at 500 mM NaCl) [Jonnadula 2011]
Inhibitors (-) in Microbulbifer sp.: Cu2+ (1 mM, no residual activity) [Ohta 2004a]; Hg2+ (1 mM, no residual activity) [Ohta 2004a]; not inhibitory: sodium dodecylsulfate up to 30 mM, EDTA up to 100 mM, Ca2+, Mg2+, K+ [Ohta 2004a]; N-bromosuccinimide (0.1 mM, no residual activity) [Ohta 2004a]; Pb2+ (1 mM, no residual activity) [Ohta 2004a]; Zn2+ (1 mM, no residual activity) [Ohta 2004a]; 1-ethyl-(3-(3-dimethyl-amino-)propyl)carbonate (1 mM. 10-20% inhibition) [Ohta 2004b]; Cu2+ (1 mM) [Ohta 2004b]; diethyl dicarbonate (1 mM, 10-20% inhibition) [Ohta 2004b]; Hg2+ (1 mM) [Ohta 2004b]; not inhibited by iodoacetamide, p-chloromercuribenzoate, dithiothreitol, 2-mercaptoethanol (each at 1 mM), EDTA (100 mM) and 30 mM SDS [Ohta 2004b]; N-bromosuccinimide (0.1 mM) [Ohta 2004b]; Pb2+ (1 mM) [Ohta 2004b]; Zn2+ (1 mM) [Ohta 2004b]; not inhibited by EDTA, Na+, K+, Mg2+, Ca2+ and surfactants at high concentrations [Ohta 2004c]; N-bromosuccinimide (enzyme protected of inhibition by agarose oligosaccharides) [Ohta 2004c]; Ba2+ (85% residual activity at 1 mM) [Jonnadula 2011]; Co2+ (complete inhibition at 1 mM) [Jonnadula 2011]; Cu2+ (complete inhibition at 1 mM) [Jonnadula 2011]; EDTA (46% residual activity at 1 mM) [Jonnadula 2011]; Fe2+ (complete inhibition at 1 mM) [Jonnadula 2011]; Hg2+ (complete inhibition at 1 mM) [Jonnadula 2011]; N-bromosuccinimide (complete inhibition at 0.1 mM) [Jonnadula 2011]; NaCl (60% residual activity at 1 mM, 72% residual activity at 10 mM, 91% residual activity at 100 mM, 83% residual activity at 1 M, complete inhibition at 3 M) [Jonnadula 2011]; SDS (complete inhibition at 1% (w/v)) [Jonnadula 2011]; Zn2+ (complete inhibition at 1 mM) [Jonnadula 2011]
Specific activity in Microbulbifer sp.: 517.3 µmol/min/mg (pH 7.0, 55°C) [Ohta 2004a]; 517.3 µmol/min/mg [Ohta 2004b]; 0.04 µmol/min/mg (culture supernatant, pH 7.0, 30°C) [Jonnadula 2011]; 4.22 µmol/min/mg (after 103.5fold purification, pH 7.0, 30°C) [Jonnadula 2011]
Localisation in Microbulbifer sp.: extracellular [Ohta 2004a]; extracellular (using Bacillus subtilis as the host) [Ohta 2004c]
Source tissue in Microbulbifer sp.: extracellular, using Bacillus subtilis as the host [Ohta 2004b]; isolated from the sediment in Suruga bay, Japan, at a depth of 2406m [Ohta 2004b]; isolated from the sediment in Sagami bay, Japan, at a depth of 1174m [Ohta 2004c]
Post-translational modification in Microbulbifer sp.: proteolytic modification (digestion during excretion) [Ohta 2004b]
Subunits in Microbulbifer sp.: x * 32000, mass spectrometry [Ohta 2004a]; x * 59000, SDS-PAGE [Jonnadula 2011]
Molecular weight in Microbulbifer sp.: 32000 Da (x * 32000, mass spectrometry) [Ohta 2004a]; 32000 Da (SDS-PAGE) [Ohta 2004b]; 48200 Da (calculated from sequence) [Ohta 2004b]; 65020 Da (calculated from sequence) [Ohta 2004c]; 59000 Da (x * 59000, SDS-PAGE) [Jonnadula 2011]
pH optimum in Microbulbifer sp.: 7 [Ohta 2004a, Ohta 2004c, Jonnadula 2011]; 7 (Britton-Robinson universal buffers, 50°C) [Ohta 2004b]
pH range in Microbulbifer sp.: 6-8 (the agarase retains more than 70% of its original activity at pH 6.0 and 8.0) [Jonnadula 2011]
Temperature optimum in Microbulbifer sp.: 55 °C [Ohta 2004a]; 55 °C (15 min in 20 mM Tris-HCl buffer, pH 7.0) [Ohta 2004b]; 54 °C [Ohta 2004c]; 50 °C (96% of the agarase activity is still observed at 60°C) [Jonnadula 2011]
Thermal stability in Microbulbifer sp.: 60 °C (stable up to) [Ohta 2004a]; 65 °C (15 min, 80% residual activity) [Ohta 2004a]; 65 °C (retains 80% of original activity after 25 min) [Ohta 2004b]; 50 °C (half-life of 8.7 h) [Ohta 2004c]; 50-60 °C (the agarase is thermally stable up to 50°C, with 62% of its residual activity is retained and 45% of the agarase activity is still retained at 60°C. The agarase activity is completely abolished at 70°C) [Jonnadula 2011]
Cloning in Microbulbifer sp.: expression in Bacillus subtilis ISW 1214 [Ohta 2004b]
Purification in Microbulbifer sp.: isolated from the sediment in Suruga bay, Japan, at a depth of 2406m, purification by ammonium sulfate precipitation, DEAE-Toyopearl 650M, gel filtration [Ohta 2004b]; ultrafiltration, DEAE Sepharose column chromatography and Sephacryl S-300HR gel filtration [Jonnadula 2011]
Names used in Microbulbifer sp.: AgaA [Ohta 2004b]; endo-type beta-agarase [Jonnadula 2011]

Protein in Pseudoalteromonas sp. CY24: agaB (A1A3Y9) [Ma 2007]; studied in [Zhang 2007b, Shi 2008]; agaA (Q8GB62) [Lu 2009]
Substrates and products in Pseudoalteromonas sp. CY24: agarose + H2O -> neoagarooctaose + neoagarodecaose [Ma 2007, Zhang 2007b]; the agarase AgaB appears to have a large substrate binding cleft that accommodates 12 sugar units, with 8 sugar units toward the reducing end spanning subsites +1 to +8 and 4 sugar units toward the non-reducing end spanning subsites -4 to -1, and enzymatic cleavage taking place between subsites -1 and +1. The enzyme hydrolyzes the glycosidic bond with inversion of anomeric configuration. AgaB does not hydrolyze neoagarooctaose, kappa-carrageenan, lota-carrageenan, lambda-carrageenan, alginate, and chitosan [Ma 2007]; neoagarodecaose + H2O -> ? (is a very poor substrate) [Ma 2007]; neoagarododecaose + H2O -> ? [Ma 2007]; neoagarotetradecaose + H2O -> ? [Ma 2007]; agarose + H2O -> neoagarotetraose + neoagarohexaose (product: predominant products) [Lu 2009]; neoagarooctaose + H2O -> neoagarobiose + neoagarotetraose + neoagarohexaose [Lu 2009]
Metals and ions in Pseudoalteromonas sp. CY24: Ba2+ (slightly increases activity) [Ma 2007, Zhang 2007b]; Ca2+ (slightly increases activity) [Ma 2007, Zhang 2007b]
Inhibitors (-) in Pseudoalteromonas sp. CY24: Cu2+ (slightly inhibits) [Ma 2007]; EDTA (slightly inhibits) [Ma 2007]; Hg2+ (completely inhibits) [Ma 2007]; Mn2+ (slightly inhibits) [Ma 2007]; Cu2+ [Zhang 2007b]; EDTA [Zhang 2007b]; Mn2+ [Zhang 2007b]
KM in Pseudoalteromonas sp. CY24: 8.36 mM for neoagarotetradecaose [Ma 2007]; 12.39 mM for neoagarododecaose [Ma 2007]; 12.81 mM for neoagarodecaose [Ma 2007]
kcat in Pseudoalteromonas sp. CY24: 0.19 s-1 for neoagarodecaose [Ma 2007]; 4.77 s-1 for neoagarododecaose [Ma 2007]; 5.16 s-1 for neoagarotetradecaose [Ma 2007]
Specific activity in Pseudoalteromonas sp. CY24: 5000 µmol/min/mg (recombinant AgaB 476fold purified) [Ma 2007]; 1600 µmol/min/mg (purified refolded AgaB) [Zhang 2007b]; 36 µmol/min/mg (mutant enzyme V109G/V110C/T111H/S112L, in 20 mM phosphate buffer (pH 6.5) containing 0.25% (w/v) agarose at 40°C for 10 min) [Lu 2009]; 466 µmol/min/mg (mutant enzyme N103T, in 20 mM phosphate buffer (pH 6.5) containing 0.25% (w/v) agarose at 40°C for 10 min) [Lu 2009]; 475 µmol/min/mg (mutant enzyme S182I, in 20 mM phosphate buffer (pH 6.5) containing 0.25% (w/v) agarose at 40°C for 10 min) [Lu 2009]; 482 µmol/min/mg (wild type enzyme, in 20 mM phosphate buffer (pH 6.5) containing 0.25% (w/v) agarose at 40°C for 10 min) [Lu 2009]
Localisation in Pseudoalteromonas sp. CY24: inclusion body [Zhang 2007b]; extracellular [Lu 2009]
Variants in Pseudoalteromonas sp. CY24: L122Q (shows similar thermostability with wild-type AgaB, raises specific activity 1.3fold) [Shi 2008]; L122Q/N446I (has higher thermostability and slightly increased specific activity (1.1fold) than wild-type AgaB. Melting temperature of S2 is 4.6°C higher than that of wild-type AgaB, and the half-life of S2 is 350 min at 40°C, which is 18.4fold longer than that of the wild-type enzyme. Comparable pH stability and optimum pH and temperature profiles as the wild-type) [Shi 2008]; N446I (has similar enhanced thermostability as mutant L122Q/N446I, and decreased specific activity by 10-20% as compared to the wild-type) [Shi 2008]; N446L (the half-life at 40°C is 12.9fold longer than that of wild-type AgaB) [Shi 2008]; N446V (the half-life at 40°C is 18.2fold longer than that of wild-type AgaB) [Shi 2008]; N103T (the mutant shows specific activity similar to the wild type enzyme) [Lu 2009]; S182I (the mutant shows specific activity similar to the wild type enzyme) [Lu 2009]; V109G/V110C/T111H/S112L (the mutant shows severely reduced specific activity) [Lu 2009]
Subunits in Pseudoalteromonas sp. CY24: monomer (1 * 50400, SDS-PAGE) [Ma 2007]
Molecular weight in Pseudoalteromonas sp. CY24: 50400 Da (1 * 50400, SDS-PAGE) [Ma 2007]; 50900 Da (sequence analysis) [Ma 2007]; 48000 Da (purified recombinant enzyme, SDS-PAGE) [Lu 2009]; 48400 Da (calculated from amino acid sequence) [Lu 2009]
pH optimum in Pseudoalteromonas sp. CY24: 6 [Ma 2007, Zhang 2007b]; mutant L122Q/N446I has comparable optimum pH as the wild-type [Shi 2008]; 6.5 [Lu 2009]
Temperature optimum in Pseudoalteromonas sp. CY24: 40 °C [Ma 2007, Zhang 2007b]; 40 °C (mutant L122Q/N446I has comparable temperature profiles as the wild-type) [Shi 2008]; 40 °C (around 40°C) [Lu 2009]
pI in Pseudoalteromonas sp. CY24: 5.4 (calculated from amino acid sequence) [Lu 2009]
pH stability in Pseudoalteromonas sp. CY24: 5.7-10.6 (retains more than 95% activity) [Ma 2007]; 5.7-10.6 [Zhang 2007b]; mutant L122Q/N446I has comparable pH stability as the wild-type [Shi 2008]; 5-9 [Lu 2009]
Thermal stability in Pseudoalteromonas sp. CY24: 35 °C (retains more than 90% activity until 35°C) [Ma 2007]; mutant L122Q/N446I has higher thermostability than wild-type AgaB. Melting temperature of S2 is 4.6°C higher than that of wild-type AgaB, and the half-life of mutant L122Q/N446I is 350 min at 40°C, which is 18.4fold longer than that of the wild-type enzyme. Mutant N446I has similar enhanced thermostability as mutant L122Q/N446I. L122Q shows similar thermostability with wild-type AgaB. Half-life of mutant N446V at 40°C is 18.2fold longer than that of wild-type AgaB. Half-life of mutant N446L at 40°C is 12.9fold longer than that of wild-type AgaB [Shi 2008]; 4-30 °C (the enzyme retains its activity when the temperature was between 4 and 30°C for 1 h) [Lu 2009]
Storage in Pseudoalteromonas sp. CY24: -20°C [Zhang 2007b]
Cloning in Pseudoalteromonas sp. CY24: ligated into pBluescript II KS(+), and transferred into Escherichia coli DH5alpha, forming a genomic DNA library. Cloned into the pET-24a(+) vector and transformed into Escherichia coli BL21 (DE3) competent cells [Ma 2007]; agaB gene inserted into vector pBV220, expressed in Escherichia coli BL21 (DE3) as a fusion protein bearing a C-terminal hexahistidine tag [Zhang 2007b]; mutants cloned into vector pET-24a (+) and expressed in Escherichia coli BL21 (DE3). Expression of the agaB gene in vector pBS-ks(sv) and transformed to the Escherichia coli DH5alpha strain [Shi 2008]; expressed in Escherichia coli BL21(DE3) cells [Lu 2009]
Purification in Pseudoalteromonas sp. CY24: 476fold and with a final yield of 21.2%, by ammonium sulfate precipitation, weak anion-exchange chromatography, hydrophobic interaction chromatography, and gel filtration [Ma 2007]; to electrophoretic purity by immobilized metal affinity chromatography [Zhang 2007b]; recombinant AgaB and mutants purified by ammonium sulfate precipitation, weak anion-exchange chromatography, hydrophobic interaction chromatography, and gel filtration. Mutant S2 purified about 476.5fold, with a final yield of 20.9% [Shi 2008]; ammonium sulfate precipitation, phenyl Sepharose column chromatography, and Superdex 75 gel filtration [Lu 2009]
Application in Pseudoalteromonas sp. CY24: industry (creation of a thermostable mutant L122Q/N446I of beta-agarase AgaB by directed evolution. The higher thermostability of mutant L122Q/N446I, in conjunction with its high specific activity and product specificity, will allow this enzyme to have potentials in industrial applications) [Shi 2008]
Names used in Pseudoalteromonas sp. CY24: AgaB [Ma 2007, Shi 2008]; beta-agarase [Ma 2007, Zhang 2007b]; agarase [Shi 2008]; AgaA [Lu 2009]

Protein in Agarivorans sp.: studied in [Ohta 2005, Lee 2006, Lee 2008]; A1E2A6, agaA (C9WIW7) [Fu 2010]; K7WTF8 [Lee 2012]
Natural substrates and products in Agarivorans sp.: agarose + H2O -> neoagarooctaose + ? (product: main product (26.7% of total products)) [Lee 2012]
Substrates and products in Agarivorans sp.: agarose + H2O -> agarotetraose + ? [Ohta 2005]; neoagarotetraose + H2O -> neoagarobiose [Ohta 2005, Lee 2006]; agarose + H2O -> neoagarosebiose (product: main product) [Lee 2006]; neoagarohexaose + H2O -> neoagarobiose [Lee 2006]; agar + H2O -> neoagarobiose + neoagarotetraose + neoagarohexaose [Lee 2008]; agarose + H2O -> ? [Fu 2010]; agarose + H2O -> neoagarotetraose + neoagarobiose [Fu 2010]; agarose + H2O -> neoagarotetraose + neoagarohexaose [Fu 2010]
Metals and ions in Agarivorans sp.: Ca2+ (10 mM, stimulates enzyme) [Ohta 2005]; Na+ (0.1 M, stimulates enzyme) [Ohta 2005]; CaCl2 (optimal activity in presence of 1 mM NaCl and 1 mM CaCl2) [Lee 2006]; NaCl (optimal activity in presence of 1 mM NaCl and 1 mM CaCl2) [Lee 2006]
Inhibitors (-) in Agarivorans sp.: Hg2+ (1 mM, complete inhibition) [Ohta 2005]; strong resistance to Cu2+, Pb2+ and Zn2+ at 1 mM, iodoacetamide, p-chloromercuribenzoate, dithiothreitol and 2-mercaptoethanol, SDS at 30 mM [Ohta 2005]; N-bromosuccinimide (0.1 mM) [Ohta 2005]
Specific activity in Agarivorans sp.: 371 µmol/min/mg (50 mM N-tris(hydroxymethyl)methyl-3-aminopropanesulfonic acid-NaOH buffer, pH 7.8, containing 10 mM CaCl2, 0.1 mM NaCl, 40°C) [Ohta 2005]; 167 µmol/min/mg (pH 8.0, 40°C) [Lee 2006]; 0.9 µmol/min/mg (cell-free extract, at pH 7.0 and 35°C) [Lee 2012]; 208.1 µmol/min/mg (purified enzyme, at pH 7.0 and 35°C) [Lee 2012]
Localisation in Agarivorans sp.: extracellular [Fu 2010]; intracellular [Fu 2010]
Source tissue in Agarivorans sp.: isolated from the sediment of south side of the Kuril trench, Japan, at a depth of 4152 m [Ohta 2005]
Subunits in Agarivorans sp.: x * 109450, calculated, x * 109000, SDS-PAGE [Lee 2006]; x * 48000, SDS-PAGE [Lee 2012]; x * 52580, calculated from amino acid sequence [Lee 2012]
Molecular weight in Agarivorans sp.: 105000 Da (SDS-PAGE) [Ohta 2005]; 109000 Da (x * 109450, calculated, x * 109000, SDS-PAGE) [Lee 2006]; 109450 Da (x * 109450, calculated, x * 109000, SDS-PAGE) [Lee 2006]; 51000 Da [Fu 2010]; 58000 Da [Fu 2010]; 109000 Da (recombinant enzyme) [Fu 2010]; 48000 Da (x * 48000, SDS-PAGE) [Lee 2012]; 52580 Da (x * 52580, calculated from amino acid sequence) [Lee 2012]
pH optimum in Agarivorans sp.: 7.5-8 (Britton-Robinson universal buffers, MOPS and N-tris(hydroxymethyl)methyl-3-aminopropanesulfonic acid-NaOH buffer) [Ohta 2005]; 8 [Lee 2006, Fu 2010]; 6-9 [Fu 2010]; 7 [Fu 2010, Lee 2012]
pH range in Agarivorans sp.: 6-8 (the enzyme activity is about 80% at pH 6.0 and less than 60% over pH 8.0) [Lee 2012]
Temperature optimum in Agarivorans sp.: 40 °C (50 mM N-tris(hydroxymethyl)methyl-3-aminopropanesulfonic acid-NaOH buffer, pH 7.8, containing 10 mM CaCl2, 0.1 mM NaCl) [Ohta 2005]; 40 °C [Lee 2006, Fu 2010]; 60 °C (more than 70% of maximum activity) [Lee 2006]; 70 °C (more than 50% of maximum activity) [Lee 2006]; 40 °C (recombinant enzyme) [Fu 2010]; 35 °C [Lee 2012]
Temperature range in Agarivorans sp.: 25-55 °C (the enzyme activity is more than 80% at 25°C and 45°C and less than 10% over 55°C) [Lee 2012]
pH stability in Agarivorans sp.: 6-11 (retaining 70% of original activity) [Ohta 2005]; 3-11 [Fu 2010]; 7.1-8.2 [Fu 2010]
Thermal stability in Agarivorans sp.: 45 °C (retaining 85% of original activity after 15 min in 50 mM N-tris(hydroxymethyl)methyl-3-aminopropanesulfonic acid-NaOH buffer containing 0.1 M NaCl and 10 mM CaCl2 at pH 7.8) [Ohta 2005]; 25 °C (stable up to 25°C) [Fu 2010]; 50 °C (stable up to 50°C) [Fu 2010]; 60 °C (70% activity at 60°C) [Fu 2010]; 25-45 °C (the enzyme activity is stable at 25°C and 35°C. The enzyme retains more than 80% activity after 2 h exposure at the indicated temperature. However, it maintains less than 40% activity after 1 h at 45°C and 55°C) [Lee 2012]
Cloning in Agarivorans sp.: expression in Bacillus subtilis [Ohta 2005]; expression in Escherichia coli [Lee 2006]; expression in Bacillu subtilis strain DB104 [Lee 2008]; expressed in Escherichia coli BL21 cells [Fu 2010]; expressed in Escherichia coli DH5alpha cells [Fu 2010]; expressed in Escherichia coli BL21(DE3) cells [Lee 2012]
Purification in Agarivorans sp.: isolated from the sediment of south side of the Kuril trench, Japan, at a depth of 4152 m, purification by ammonium sulfate precipitation, dialysis, DEAE-Toyopearl 650M column, dialysis [Ohta 2005]; recombinant protein isolated from culture broth [Lee 2008]; chitin bead column chromatography [Lee 2012]
Application in Agarivorans sp.: industry use of enzyme as a cosmetic additive. The oligosaccharides produced by the enzyme have a whitening effect and inhibit tyrosinase activity in the murine melanoma cell line, B16F10. They are not cytotoxic to B16F10 or normal cells [Lee 2008]
Names used in Agarivorans sp.: RagaA11 [Ohta 2005]; agarase [Lee 2012]

References:
[Ha 1997] Ha, J.C.; Kim, G.T.; Kim, S.K.; Oh, J.H.; Kong, I.S. beta-Agarase from Pseudomonas sp. W7: purification and recombinant enzyme from Escherichia coli and the effects of salt on its activity (1997), Biotechnol. Appl. Biochem., 26, 1-6.
[Sugano 1993] Sugano, Y.; Terada, I.; Arita, M.; Noma, M.; Matsumoto, T. Purification and characterization of a new agarase from a marine bacterium, Vibrio sp. strain JT0107 (1993), Appl. Environ. Microbiol., 59, 1549-1554.
[Sugano 1995] Sugano, Y.; Nagae, H.; Inagaki, K.; Yamamoto, T.; Terada, I.; Yamazaki, Y. Production and characteristics of some new beta-agarases from a marine bacterium Vibrio sp. strain JT0107 (1995), J. Ferment. Bioeng., 6, 549-554.
[Ohta 2004a] Ohta, Y.; Hatada, Y.; Nogi, Y.; Miyazaki, M.; Li, Z.; Akita, M.; Hidaka, Y.; Goda, S.; Ito, S.; Horikoshi, K. Enzymatic properties and nucleotide and amino acid sequences of a thermostable beta-agarase from a novel species of deep-sea Microbulbifer (2004), Appl. Microbiol. Biotechnol., 64, 505-514.
[Ohta 2004b] Ohta, Y.; Nogi, Y.; Miyazaki, M.; Li, Z.; Hatada, Y.; Ito, S.; Horikoshi, K. Enzymatic properties and nucleotide and amino acid sequences of a thermostable beta-agarase from the novel marine isolate, JAMB-A94 (2004), Biosci. Biotechnol. Biochem., 68, 1073-1081.
[Ohta 2005] Ohta, Y.; Hatada, Y.; Ito, S.; Horikoshi, K. High-level expression of a neoagarobiose-producing beta-agarase gene from Agarivorans sp. JAMB-A11 in Bacillus subtilis and enzymic properties of the recombinant enzyme (2005), Biotechnol. Appl. Biochem., 41, 183-191.
[Ohta 2004c] Ohta, Y.; Hatada, Y.; Nogi, Y.; Li, Z.; Zhang, H.; Ito, S.; Horikoshi, K. Thermostable beta-agarase from a deep-sea Microbulbifer isolate (2004), J. Appl. Glycosci., 51, 203-210.
[Dong 2006] Dong, J.; Hashikawa, S.; Konishi, T.; Tamaru, Y.; Araki, T. Cloning of the novel gene encoding beta-agarase C from a marine bacterium, Vibrio sp. strain PO-303, and characterization of the gene product (2006), Appl. Environ. Microbiol., 72, 6399-6401.
[Zhang 2007a] Zhang, W.W.; Sun, L. Cloning, characterization, and molecular application of a beta-agarase gene from Vibrio sp. strain V134 (2007), Appl. Environ. Microbiol., 73, 2825-2831.
[Dong 2007a] Dong, J.; Tamaru, Y.; Araki, T. A unique beta-agarase, AgaA, from a marine bacterium, Vibrio sp. strain PO-303 (2007), Appl. Microbiol. Biotechnol., 74, 1248-1255.
[Dong 2007b] Dong, J.; Tamaru, Y.; Araki, T. Molecular cloning, expression, and characterization of a beta-agarase gene, agaD, from a marine bacterium, Vibrio sp. strain PO-303 (2007), Biosci. Biotechnol. Biochem., 71, 38-46.
[Lee 2006] Lee, D.G.; Park, G.T.; Kim, N.Y.; Lee, E.J.; Jang, M.K.; Shin, Y.G.; Park, G.S.; Kim, T.M.; Lee, J.H.; Lee, J.H.; Kim, S.J.; Lee, S.H. Cloning, expression, and characterization of a glycoside hydrolase family 50 beta-agarase from a marine Agarivorans isolate (2006), Biotechnol. Lett., 28, 1925-1932.
[Lee 2008] Lee, D.G.; Jang, M.K.; Lee, O.H.; Kim, N.Y.; Ju, S.A.; Lee, S.H. Over-production of a glycoside hydrolase family 50 beta-agarase from Agarivorans sp. JA-1 in Bacillus subtilis and the whitening effect of its product (2008), Biotechnol. Lett., 30, 911-918.
[Ma 2007] Ma, C.; Lu, X.; Shi, C.; Li, J.; Gu, Y.; Ma, Y.; Chu, Y.; Han, F.; Gong, Q.; Yu, W. Molecular cloning and characterization of a novel beta-agarase, AgaB, from marine Pseudoalteromonas sp. CY24 (2007), J. Biol. Chem., 282, 3747-3754.
[Zhang 2007b] Zhang, L.; Lu, X.; Han, F.; Ma, C.; Yu, W. Purification and refolding of a novel beta-agarase from inclusion body of E. coli (2007), J. Ocean Univ. China, 6, 80-84.
[Shi 2008] Shi, C.; Lu, X.; Ma, C.; Ma, Y.; Fu, X.; Yu, W. Enhancing the thermostability of a novel beta-agarase AgaB through directed evolution (2008), Appl. Biochem. Biotechnol., 151, 51-59.
[Dong 2007c] Dong, J.; Tamaru, Y.; Araki, T. A unique beta-agarase, AgaA, from a marine bacterium, Vibrio sp. strain PO-303 (2007), Appl. Environ. Microbiol., 74, 1248-1255.
[Fu 2008b] Fu, W.; Han, B.; Duan, D.; Liu, W.; Wang, C. Purification and characterization of agarases from a marine bacterium Vibrio sp. F-6 (2008), J. Ind. Microbiol. Biotechnol., 35, 915-922.
[Lu 2009] Lu, X.; Chu, Y.; Wu, Q.; Gu, Y.; Han, F.; Yu, W. Cloning, expression and characterization of a new agarase-encoding gene from marine Pseudoalteromonas sp. (2009), Biotechnol. Lett., 31, 1565-1570.
[Fu 2010] Fu, X.T.; Kim, S.M. Agarase: review of major sources, categories, purification method, enzyme characteristics and applications (2010), Mar. drugs, 8, 200-218.
[Liao 2011] Liao, L.; Xu, X.W.; Jiang, X.W.; Cao, Y.; Yi, N.; Huo, Y.Y.; Wu, Y.H.; Zhu, X.F.; Zhang, X.Q.; Wu, M. Cloning, expression, and characterization of a new beta-agarase from Vibrio sp. strain CN41 (2011), Appl. Environ. Microbiol., 77, 7077-7079.
[Jonnadula 2011] Jonnadula, R.; Ghadi, S. Purification and characterization of beta-agarase from seaweed decomposing bacterium Microbulbifer sp. strain CMC-5 (2011), Biotechnol. Bioprocess Eng., 16, 513-519.
[Lee 2012] Lee, D.G.; Jeon, M.J.; Lee, S.H. Cloning, expression, and characterization of a glycoside hydrolase family 118 beta-agarase from Agarivorans sp. JA-1 (2012), J. Microbiol. Biotechnol., 22, 1692-1697.